# NKRF
Organism: Homo sapiens
Identifier: O15226
Protein name: NF-kappa-B-repressing factor

Regulation collected from pathway and interaction resources:
1. hsa-miR-301;hsa-miR-301a targets the mRNA of NKRF [miRTarBase; PMID 21113131, 32468020]
2. Binding partners, no direction known: ADARB1 [HINT, HuRI; PMID 33961781]; DHX15 [HINT, HuRI, IntAct; PMID 29021621, 32179686, 32296183]; PRKRA [HINT, HuRI, IntAct; PMID 33961781, 34133714, 21900206, 32296183]; ZNF346 [HINT, HuRI, IntAct; PMID 33961781, 32296183]

Intercellular roles and location: intracellular